Organism: Homo sapiens
Source: DisGeNet, disease

Members (13):
- AKT1, ARID1A, ASXL3, BCL6, DDX3X, EP300, KMT2D, MGA, PPARG, RHOA, STAT3, STAT5B, TP53

Category: T-Cell Lymphoma